# PDE4B (phosphodiesterase 4B)

Organism: Homo sapiens
Source: PhosphoSitePlus regulatory sites

Modified sites with a known effect (3):
- S133 phosphorylation: GHSQRREsFLYRSDS | function: enzymatic activity, induced | PMID 12023945
- S487 phosphorylation: YQSMIPQsPSPPLDE | function: enzymatic activity, induced | note: decreases levels of cAMP | PMID 11030732
- S659 phosphorylation: YQSMIPQsPSPPLDE | function: enzymatic activity, inhibited | note: increases levels of cAMP | PMID 11030732

Protein type: EC 3.1.4.53; Nucleotide Metabolism - purine; Phosphodiesterase
UniProt: Q07343-2
